sep00740 in Staphylococcus epidermidis ATCC 12228
Subsystem of Genome-scale metabolic model of Staphylococcus epidermidis ATCC 12228 (BioModels MODEL2012220002), a genome-scale metabolic model of Staphylococcus epidermidis ATCC 12228. It holds 12 reactions and 9 genes.

1. 3,4-Dihydroxy-2-butanone-4-phosphate synthase (DB4PS), EC 4.1.99.12
   D-Ribulose 5-phosphate → 3,4-dihydroxy-2-butanone 4-phosphate + Formate + H+  (cytosol)
   Genes: NP_764994.1

2. Riboflavin synthase (RBFSa), EC 2.5.1.78, 2.5.1.9
   4-(1-D-Ribitylamino)-5-aminouracil + 3,4-dihydroxy-2-butanone 4-phosphate → 6,7-Dimethyl-8-(1-D-ribityl)lumazine + 2 H2O + Phosphate  (cytosol)
   Genes: NP_764995.1

3. Riboflavin synthase (RBFSb), EC 2.5.1.9
   2 6,7-Dimethyl-8-(1-D-ribityl)lumazine → 4-(1-D-Ribitylamino)-5-aminouracil + Riboflavin  (cytosol)
   Genes: NP_764993.1

4. Riboflavin kinase (RBFK), EC 2.7.1.26
   ATP + Riboflavin → ADP + FMN + H+  (cytosol)
   Genes: NP_764504.1

5. FMN adenylyltransferase (FMNAT), EC 2.7.7.2
   ATP + FMN + H+ → Flavin adenine dinucleotide oxidized + Diphosphate  (cytosol)
   Genes: NP_764504.1

6. GTP cyclohydrolase II (GTPCII)
   GTP + 3 H2O → Formate + 2 H+ + Diphosphate + 2 5 Diamino 6 hydroxy 4 5 phosphoribosylamino pyrimidine  (cytosol)
   Genes: NP_764994.1

7. Diaminohydroxyphosphoribosylaminopyrimidine deaminase (DHPPDA)
   H+ + H2O + 2 5 Diamino 6 hydroxy 4 5 phosphoribosylamino pyrimidine → 5-Amino-6-(5'-phosphoribosylamino)uracil + Ammonium  (cytosol)
   Genes: NP_764996.1

8. 5-amino-6-(5-phosphoribosylamino)uracil reductase (APRAUR), EC 1.1.1.193
   5-Amino-6-(5'-phosphoribosylamino)uracil + H+ + Nicotinamide adenine dinucleotide phosphate - reduced → 5-Amino-6-(5'-phosphoribitylamino)uracil + Nicotinamide adenine dinucleotide phosphate  (cytosol)
   Genes: NP_764993.1 and NP_764995.1

9. Pyrimidine phosphatase (PMDPHT), EC 3.1.3.-, 3.1.3.104
   5-Amino-6-(5'-phosphoribitylamino)uracil + H2O → 4-(1-D-Ribitylamino)-5-aminouracil + Phosphate  (cytosol)
   Genes: NP_764993.1 and NP_764995.1

10. Hydroxyethylthiazole kinase (HETZK), EC 2.7.1.50
   4-Methyl-5-(2-hydroxyethyl)-thiazole + ATP → 4-Methyl-5-(2-phosphoethyl)-thiazole + ADP + H+  (cytosol)
   Genes: NP_765246.1

11. Pyridoxine 5-phosphate phosphatase (PDXPP), EC 3.1.3.74
   H2O + Pyridoxine 5'-phosphate → Phosphate + Pyridoxine  (cytosol)
   Genes: NP_764176.1 or NP_764225.1

12. ADPribose diphosphatase (ADPRDP), EC 3.6.1.13
   ADPribose + H2O → AMP + 2 H+ + Alpha-D-Ribose 5-phosphate  (cytosol)
   Genes: NP_764738.1